# Ltbp1
Organism: Mus musculus
Protein name: Latent-transforming growth factor beta-binding protein 1

Receptors in cell-cell communication lists:
1. Itgb5 (Integrin beta-5): listed by Cain 2020, ConnectomeDB2025, LIANA mouse consensus, Skelly 2018; inferred from the human pair; PMID 12358597